# Visilizumab (USAN/INN)
KEGG drug D06314
Also called: Nuvion (TN)

Properties:
Type: Monoclonal antibody

Efficacy:
Immunosuppressant, Anti-CD3 antibody

Targets:
CD3

Pathways of the targets:
T cell receptor signaling pathway (hsa04660)

Classification:
Target-based classification of drugs > Cell surface molecules and ligands > Other cell surface molecules > CD molecules > CD3

Comment:
Treatment of organ transplantation rejection and other T lymphocyte-mediated diseases and disorders, including autoimmune diseases

Cross-references:
CAS: 219716-33-3
PubChem: 47207971
